MNXR151837: 5-amino-4-chloro-2-(2',3'-dihydroxyphenyl)-3(2H)-pyridazinone 1',2'-oxidoreductase (decyclizing)

Reaction: 5-amino-4-chloro-2-(2,3-dihydroxyphenyl)pyridazin-3(2H)-one (MNXM4386) + O2 (MNXM735438) = 5-Amino-4-Chloro-2-(5-hydroxymuconoyl)-3(2H)-pyridazinone (MNXM736124)
Mass and charge balanced.
EC numbers: 1.13.11.36 (chloridazon-catechol dioxygenase)

The same reaction in each source database:
- KEGG R04602 (5-amino-4-chloro-2-(2',3'-dihydroxyphenyl)-3(2H)-pyridazinone 1',2'-oxidoreductase (decyclizing)): 5-Amino-4-chloro-2-(2,3-dihydroxyphenyl)-3(2H)-pyridazinone + Oxygen <=> 5-Amino-4-chloro-2-(5-hydroxymuconoyl)-3(2H)-pyridazinone
